Organisms with evidence: Escherichia coli K-12 substr. MG1655
Source: MetaCyc
The source copy stores no step order; order and directions below are inferred from shared metabolites.

Steps:
1. phosphoenolpyruvate + D-erythrose 4-phosphate + H2O <=> 3-deoxy-D-arabino-heptulosonate 7-phosphate + phosphate (EC 2.5.1.54)
   enzyme: 3-deoxy-7-phosphoheptulonate synthase [Escherichia coli], encoded by aroG (b0754); cofactors: Fe2+; inhibited by 2-phospho-D-glycerate (competitive), L-alanine, 3-methylphosphoenolpyruvate (competitive), L-dihydrophenylalanine, L-phenylalanine (allosteric), 2,3-diphospho-D-glycerate (competitive), β-2-thienyl-D,L-Alanine, 3-propylphosphoenolpyruvate (competitive); located in cytosol
   enzyme: 3-deoxy-7-phosphoheptulonate synthase [Escherichia coli], encoded by aroH (b1704); activated by Fe2+; inhibited by L-tryptophan; located in cytosol
   enzyme: DAHP synthase, gene not recorded (protein AroA); activated by Co2+, Cd2+; inhibited by prephenate (allosteric), 3-bromopyruvate, Cu2+, p-hydroxymercuribenzoate, chorismate (allosteric)
   enzyme: 3-deoxy-7-phosphoheptulonate synthase [Escherichia coli], encoded by aroF (b2601); inhibited by phosphate (noncompetitive), L-tyrosine (competitive), 3-deoxy-D-arabino-heptulosonate 7-phosphate; located in cytosol
   enzyme: 3-deoxy-7-phosphoheptulonate synthase [Bacillus subtilis], encoded by aroA
2. 3-deoxy-D-arabino-heptulosonate 7-phosphate => 3-dehydroquinate + phosphate (EC 4.2.3.4)
   enzyme: 3-dehydroquinate synthase [Escherichia coli], encoded by aroB (b3389); cofactors: Zn2+, NAD+, Co2+; inhibited by α-(2,6-anhydro-3-deoxy-D-arabino-heptulopyranosid)onate 7-phosphonate (competitive), 2-O-methyl cyclic 3-deoxy-D-arabino-heptulosonate 7-phosphate, β-(2,6-anhydro-3-deoxy-D-arabino-heptulopyranosid)onate 7-phosphate (competitive), a oxygen substituted quinate, 3-deoxy-D-arabino-heptulosonate 7-phosphate (competitive), α-(2,6-anhydro-3-deoxy-D-arabino-heptulopyranosid)onate 7-phosphate (competitive), NAD+; located in cytosol
   enzyme: 3-dehydroquinate synthase [Saccharomyces cerevisiae], encoded by ARO1 (YDR127W); located in cytosol
   enzyme: 3-dehydroquinate synthase, gene not recorded; cofactors: Mn2+, NAD+; inhibited by NADH, Cd2+, Cu2+
   enzyme: 3-dehydroquinate synthase [Bacillus subtilis], encoded by aroB; located in cytosol
3. 3-dehydroquinate <=> H2O + 3-dehydroshikimate (EC 4.2.1.10)
   enzyme: dehydroquinate dehydratase [Gluconobacter oxydans], encoded by GOX0437 (Q5FTS6)
   enzyme: 3-dehydroquinate dehydratase [Methanococcus maripaludis], encoded by aroD (MMP1394)
   enzyme: 3-dehydroquinate dehydratase [Saccharomyces cerevisiae], encoded by ARO1 (YDR127W); located in cytosol
   enzyme: dehydroquinate dehydratase [Acinetobacter sp. ADP1], encoded by quiB (ACIAD1713)
   enzyme: dehydroquinate dehydratase [Arabidopsis thaliana], encoded by AT3G06350 (At3g06350); located in chloroplast, chloroplast stroma
   enzyme: 3-dehydroquinate dehydratase [Amycolatopsis methanolica], encoded by aroQ (P46380)
   enzyme: 3-dehydroquinate dehydratase, gene not recorded (protein AroC)
   enzyme: 3-dehydroquinate dehydratase [Corynebacterium glutamicum], encoded by qsuC (cgR_0494)
   enzyme: 3-dehydroquinate dehydratase [Escherichia coli], encoded by aroD (b1693); inhibited by succinate (competitive), diethylpyrocarbonate, acetate (competitive), sodium tetrahydridoborate, chloride (competitive), 3-dehydroquinate; located in cytosol
   enzyme: 3-dehydroquinate dehydratase [Bacillus subtilis], encoded by aroC
4. H+ + 3-dehydroshikimate + NADPH => shikimate + NADP+ (EC 1.1.1.25)
   enzyme: shikimate dehydrogenase [Escherichia coli], encoded by aroE (b3281); inhibited by shikimate (mixed); located in cytosol
   enzyme: shikimate dehydrogenase [Arabidopsis thaliana], encoded by AT3G06350 (At3g06350); located in chloroplast, chloroplast stroma
   enzyme: shikimate dehydrogenase [Methanocaldococcus jannaschii], encoded by aroE (MJ1084); cofactors: Zn2+
   enzyme: shikimate dehydrogenase [Saccharomyces cerevisiae], encoded by ARO1 (YDR127W); located in cytosol
   enzyme: shikimate dehydrogenase [Bacillus subtilis], encoded by aroD
5. shikimate + ATP => H+ + shikimate 3-phosphate + ADP (EC 2.7.1.71)
   enzyme: shikimate kinase, gene not recorded; cofactors: Mg2+; inhibited by shikimate 3-phosphate, ADP, prephenate (allosteric), chorismate (allosteric), EDTA, p-hydroxymercuribenzoate
   enzyme: shikimate kinase [Arabidopsis thaliana], encoded by SK2 (At4g39540), SK1 (At2g21940); cofactors: Mg2+
   enzyme: shikimate kinase [Methanocaldococcus jannaschii], encoded by aroK (MJ1440)
   enzyme: shikimate kinase [Escherichia coli], encoded by aroL (b0388); cofactors: Mg2+; located in cytosol
   enzyme: shikimate kinase [Escherichia coli], encoded by aroK (b3390); located in cytosol
   enzyme: shikimate kinase [Saccharomyces cerevisiae], encoded by ARO1 (YDR127W); located in cytosol
   enzyme: shikimate kinase [Bacillus subtilis], encoded by aroI
6. shikimate 3-phosphate + phosphoenolpyruvate <=> 5-enolpyruvoyl-shikimate 3-phosphate + phosphate (EC 2.5.1.19)
   enzyme: 5-enolpyruvoylshikimate-3-phosphate synthase, gene not recorded; activated by Na+, K+, Rb+, ammonium, Li+, Cs+; inhibited by glyphosate (competitive)
   enzyme: 3-phosphoshikimate 1-carboxyvinyltransferase [Saccharomyces cerevisiae], encoded by ARO1 (YDR127W); located in cytosol
   enzyme: 3-phosphoshikimate 1-carboxyvinyltransferase [Escherichia coli], encoded by aroA (b0908); activated by phosphoenolpyruvate; inhibited by pyridoxal 5'-phosphate, pyruvate, glyphosate (competitive), 5-enolpyruvoyl-shikimate 3-phosphate, 3-bromopyruvate; located in cytosol
   enzyme: 3-phosphoshikimate 1-carboxyvinyltransferase [Bacillus subtilis], encoded by aroE
7. 5-enolpyruvoyl-shikimate 3-phosphate => phosphate + chorismate (EC 4.2.3.5)
   enzyme: chorismate synthase, gene not recorded; cofactors: a reduced flavin
   enzyme: chorismate synthase [Escherichia coli], encoded by aroC (b2329); cofactors: FMNH2; inhibited by (6S)-6-fluoro-5-enolpyruvoylshikimate 3-phosphate (competitive), (6R)-6-fluoro-5-enolpyruvoylshikimate 3-phosphate (competitive); located in cytosol
   enzyme: chorismate synthase [Bacillus subtilis], encoded by aroF
8. chorismate <=> prephenate (EC 5.4.99.5)
   enzyme: chorismate mutase [Arabidopsis thaliana], encoded by AtCM2 (At5g10870); located in cytosol
   enzyme: chorismate mutase [Salinispora tropica], encoded by Strop_3818 (A4XBF0)
   enzyme: chorismate mutase, gene not recorded (protein AroH); inhibited by prephenate
   enzyme: chorismate mutase [Escherichia coli], encoded by tyrA (b2600); inhibited by L-tyrosine, prephenate; located in cytosol
   enzyme: chorismate mutase [Arabidopsis thaliana], encoded by AtCM1 (At3g29200); activated by L-tryptophan (allosteric); inhibited by L-phenylalanine (allosteric), L-tyrosine (allosteric); located in chloroplast
   enzyme: chorismate mutase [Arabidopsis thaliana], encoded by CM3 (At1g69370); activated by L-tryptophan (allosteric); inhibited by L-tyrosine (allosteric), L-phenylalanine (allosteric); located in chloroplast
   enzyme: chorismate mutase [Escherichia coli], encoded by pheA (b2599); inhibited by (S)-2-hydroxyglutarate, prephenate (competitive), citrate (competitive), L-phenylalanine (allosteric), 2,4,6-trinitrobenzene sulfonate; located in cytosol
   enzyme: chorismate mutase [Bacillus subtilis], encoded by aroA
   enzyme: chorismate mutase [Bacillus subtilis], encoded by aroH; located in cytosol
9. H+ + prephenate <=> 3-phenyl-2-oxopropanoate + H2O + CO2 (EC 4.2.1.51)
   enzyme: prephenate dehydratase [Escherichia coli], encoded by pheA (b2599); inhibited by cis-aconitate (competitive), chorismate, α-oxo-1-carboxy-5,6-dihydrothiopyranpropanoate S-oxide (competitive), 5,5'-dithio-bis-2-nitrobenzoate, N-ethylmaleimide, tetranitromethane, trans-aconitate (competitive), L-phenylalanine (allosteric), α-oxo-1-carboxy-4-tetrahydrothiopyranpropanoate S-oxide (competitive); located in cytosol
   enzyme: prephenate dehydratase, gene not recorded (protein PheA); activated by L-methionine (allosteric), L-leucine (allosteric); inhibited by L-phenylalanine (competitive), L-tryptophan (competitive)
   enzyme: prephenate dehydratase [Pseudomonas aeruginosa], encoded by pheC (PA3475)
   enzyme: prephenate dehydratase [Bacillus subtilis], encoded by pheA
10. 3-phenyl-2-oxopropanoate + L-glutamate <=> L-phenylalanine + 2-oxoglutarate (EC 2.6.1.1, 2.6.1.57, 2.6.1.27)
   enzyme: glutamate:phenylalanine aminotransferase [Cucumis melo], encoded by ArAT1 (D7F4K3)
   enzyme: phenylalanine transaminase [Escherichia coli], encoded by ilvE (b3770); located in cytosol
   enzyme: phenylalanine transaminase [Escherichia coli], encoded by aspC (b0928); cofactors: pyridoxal 5'-phosphate; inhibited by maleate (competitive), 2-methylaspartate (allosteric); located in cytosol
   enzyme: L-phenylalanine:2-oxoglutarate aminotransferase [Arabidopsis thaliana], encoded by TAA1 (At1g70560); located in cytoplasm
   enzyme: L-phenylalanine aminotransferase [Rattus norvegicus], encoded by Got2 (P00507)
   enzyme: L-phenylalanine:2-oxoglutarate aminotransferase [Saccharomyces cerevisiae], encoded by ARO8 (YGL202W); cofactors: pyridoxal 5'-phosphate
   enzyme: glutamate:phenylpyruvate aminotransferase, gene not recorded (protein aromatic amino acid transaminase)
   enzyme: phenylalanine aminotransferase [Escherichia coli], encoded by tyrB (b4054); cofactors: pyridoxal 5'-phosphate; inhibited by 3-methyl-2-oxobutanoate, L-tyrosine, L-leucine; located in cytosol
   enzyme: phenylalanine transaminase [Petunia x hybrida], encoded by PPY-AT
   enzyme: phenylalanine transaminase [Bacillus subtilis], encoded by hisC, aroJ

Genes (36): aroG, aroH, aroF, aroA, aroB, ARO1, GOX0437, aroD, quiB, AT3G06350, aroQ, qsuC, aroC, aroE, SK2, aroK, aroL, SK1, aroI, AtCM2, Strop_3818, tyrA, AtCM1, CM3, pheA, pheC, ArAT1, ilvE, aspC, TAA1, Got2, ARO8, tyrB, PPY-AT, hisC, aroJ

The pathway described above is: superpathway of L-phenylalanine biosynthesis

Identifier: PWY-6628
Pathway class: L-phenylalanine Biosynthesis
Sub-pathways: L-phenylalanine biosynthesis I; chorismate biosynthesis I
Linked pathways: D-erythrose 4-phosphate -> pentose phosphate pathway (non-oxidative branch) I; phosphoenolpyruvate -> glycolysis I (from glucose 6-phosphate)
Expected taxonomic range: Bacteria
Key reactions: prephenate dehydratase
References: PMID 11213

Summary:
The aromatic amino acid L-phenylalanine is biosynthesized from the principal precursors D-erythrose 4-phosphate and phosphoenolpyruvate via chorismate, a common precursor of many aromatic compounds including L-tyrosine, L-tryptophan, and several other essential compunds, as shown in the superpathway of chorismate metabolism.

For more information regarding L-phenylalanine biosynthesis see L-phenylalanine biosynthesis I.
